# PaaR - Micrococcineae

Organism: Micrococcineae
Source: RegPrecise 3
Regulator type: Transcription factor
Regulation mode: repressor
Genomes: Brevibacterium linens BL2 (14 genes); Renibacterium salmoninarum ATCC 33209 (12 genes); Arthrobacter aurescens TC1 (13 genes); Arthrobacter sp. FB24 (15 genes); Kocuria rhizophila DC2201 (11 genes); Arthrobacter chlorophenolicus A6 (14 genes)
Most common sites: ACCTAATGAACATTCGGTAAAT, ACTGACCGTCCGTTCGGTAATA, TATTACCGAACGGACGGTCAGT, ACAGAACAAATGGTCAGTAAAT, ATTGACCAGATGGTCGTTTATT, ACTAACCAATCGGTCGGTTATT

Regulated gene orthologs, most conserved first:
- paaA (Phenylacetate-CoA oxygenase, PaaA subunit): 6 of 6 genomes (BlinB01000722, RSal33209_2662, AAur_3226, Arth_3218, KRH_02150, Achl_2964)
- paaB (Phenylacetate-CoA oxygenase, PaaB subunit): 6 of 6 genomes (BlinB01000723, RSal33209_2661, AAur_3225, Arth_3217, KRH_02140, Achl_2963)
- paaC (Phenylacetate-CoA oxygenase, PaaC subunit): 6 of 6 genomes (BlinB01000724, RSal33209_2660, AAur_3224, Arth_3216, KRH_02130, Achl_2962)
- paaD (Phenylacetate-CoA oxygenase, PaaD subunit): 6 of 6 genomes (BlinB01000725, RSal33209_2659, AAur_3223, Arth_3215, KRH_02120, Achl_2961)
- paaE (Probable phenylacetic acid degradation NADH oxidoreductase paaE (EC 1.-.-.-)): 6 of 6 genomes (BlinB01000726, RSal33209_2658, AAur_3222, Arth_3214, KRH_02110, Achl_2960)
- paaZ (Aldehyde dehydrogenase (EC 1.2.1.3), PaaZ): 6 of 6 genomes (BlinB01000711, RSal33209_2681, AAur_3246, Arth_3255, KRH_02200, Achl_3053)
- paaJ (Beta-ketoadipyl CoA thiolase (EC 2.3.1.-)): 5 of 6 genomes (BlinB01000727, RSal33209_2690, AAur_3260, Arth_3268, Achl_3063)
- paaF (Enoyl-CoA hydratase (EC 4.2.1.17)): 5 of 6 genomes (BlinB01000728, RSal33209_2689, AAur_3259, Arth_3267, Achl_3062)
- paaH (3-hydroxybutyryl-CoA dehydrogenase (EC 1.1.1.157)): 5 of 6 genomes (BlinB01000729, RSal33209_2688, AAur_3258, Arth_3266, Achl_3061)
- paaI (Phenylacetic acid degradation protein PaaI, thioesterase): 5 of 6 genomes (BlinB01000721, AAur_3243, Arth_3246, KRH_02160, Achl_3047)
- paaK (Phenylacetate-coenzyme A ligase (EC 6.2.1.30)): 5 of 6 genomes (BlinB01000720, AAur_3244, Arth_3247, KRH_02170, Achl_3048)
- paaT (Predicted phylacetic acid transporter PaaT): 5 of 6 genomes (BlinB01000710, AAur_2544, Arth_2568, KRH_02310, Achl_2302)
- paaG (Enoyl-CoA hydratase (EC 4.2.1.17)): 4 of 6 genomes (BlinB01000730, RSal33209_2657, AAur_3221, Arth_3213)
- paaR (transcriptional regulator, TetR family): 4 of 6 genomes (BlinB01000719, Arth_3248, KRH_02180, Achl_3049)
- paaY (putative thioesterase family domain protein): 3 of 6 genomes (Arth_3256, KRH_02210, Achl_3054)

Biological process: Phenylacetic acid degradation
Effector: Phenylacetyl-CoA
Regulator family: TetR
